# ERK1/2
Type: protein family
Organism: Homo sapiens
Identifier: SIGNOR-PF1
Members: MAPK3, MAPK1

Curated causal relations that act on it:
- 3b (ORF3b protein, Severe acute respiratory syndrome-related coronavirus) up-regulates the activity of ERK1/2 (protein family) (indirect).
  Evidence (PMID 21561061; Homo sapiens): 3b Augments c-Fos Levels by Activating the ERK Pathway.   An increase of∼2.0-fold inphospho ERK (Thr-202/Tyr-204) levels in 3b-expressing Huh7cells as compared to GFP-transfected control cells (Figure 4a)was observed. This increase in phospho ERK levels was also
- ANO6 (Anoctamin-6) up-regulates the activity of ERK1/2 (protein family) (indirect).
  Evidence (PMID 24663380; Mus musculus): Ano6 deficiency significantly reduces ERK/AKT phosphorylation. Our data have also shown that Ano6-KD significantly attenuates ERK phosphorylation, which is implicated in the regulation of cancer cell proliferation by Ano1, suggesting that Ano6 is potentially involved in regulating myoblast proliferation through the ERK signaling pathway.
- ANXA3 (Annexin A3) up-regulates the activity of ERK1/2 (protein family) (indirect).
  Evidence (PMID 27995049; Homo sapiens, A-549 cell): We also investigated the potential regulation of cancer-associated signaling pathways by Anxa3 through screening for the altered expression of some common signaling molecules after Anxa3 downregulation. Decreased phosphorylation of MEK1/2, ERK1/2, Akt, and IκBα was detected after downregulating Anxa3 expression in A549 cells.
- BRAF (Serine/threonine-protein kinase B-raf) up-regulates the activity of ERK1/2 (protein family) (indirect).
  Evidence (PMID 21900390; Homo sapiens): RAF, a cytoplasmic serine-threonine protein kinase, is a member of the RAS-RAF-MEK-ERK cell-signaling pathway [also known as the MAP kinase (MAPK) pathway], and it plays an essential role in mediating cellular differentiation, proliferation, senescence, and survival in response to extracellular cues. Raf phosphorylates and activates MAP-ERK kinase (MEK), which phosphorylates and activates extracellular signal-regulated kinase (ERK).
- CCR3 (C-C chemokine receptor type 3) up-regulates the activity of ERK1/2 (protein family).
  Evidence (PMID 10706854; Homo sapiens, eosinophil): Activation of ERK2 and p38 by eotaxin is mediated through CCR3.
- CCR3 (C-C chemokine receptor type 3) up-regulates ERK1/2 (protein family) (indirect).
  Evidence (PMID 11591790; Homo sapiens): We and others have recently found that eotaxin activates extracellular signal-regulated kinase (ERK)-1/2 and p38 mitogen-activated protein (MAP) kinases in eosinophils, and that these kinases are indispensable for eosinophil chemotaxis and degranulation
- CSF1R (Macrophage colony-stimulating factor 1 receptor) up-regulates ERK1/2 (protein family) (indirect).
  Evidence (PMID 24890514; Homo sapiens): The Erk1/2 pathway has a central role in CSF-1R-regulated myeloid differentiation. CSF-1 induces early (peaking at ∼5 min) and persistent (starting at 1 h) waves of MEK/Erk1/2 phosphorylation
- CSF2RA/CSF2RB (complex: CSF2RA, CSF2RB) up-regulates the activity of ERK1/2 (protein family) (indirect).
  Evidence (PMID 19436055; Homo sapiens, monocyte, skeletal muscle): As a consequence of Jak2 activation and tyrosine phosphorylation of the cytoplasmic tail of beta-c, Src homology 2 and phosphotyrosine binding domain proteins are recruited to the active receptor and initiate the major tyrosine phosphorylation-dependent signaling pathways, including the Jak/signal transducer and activator of transcription, Ras/mitogen-activated protein kinase, and phosphatidylinositol 3 (PI-3) kinase pathways
- FGF2 (Fibroblast growth factor 2) up-regulates ERK1/2 (protein family) (indirect).
  Evidence (PMID 20974802; Homo sapiens; inferred from 70% of family members): We show that several proline-directed mitogen-activated protein kinases (mapks), such as p38, erk1/2, and jnk1 are sufficient and required for the phosphorylation of ppps/tp motifs of lrp6. External stimuli, which control the activity of mapks, such as phorbol esters and fibroblast growth factor 2 (fgf2) control the choice of the lrp6-ppps/tp kinase and regulate the amplitude of lrp6 phosphorylation and wnt/beta-catenin-dependent transcription.
- FLT3 (Receptor-type tyrosine-protein kinase FLT3) up-regulates the activity of ERK1/2 (protein family) (indirect).
  Evidence (PMID 30552988; Homo sapiens): Oncogenic, constitutively active mutants of FLT3 are known to be expressed in acute myeloid leukemia and to correlate with poor prognosis. Activation of the receptor mediates cell survival, cell proliferation and differentiation of cells. Several of the signal transduction pathways downstream of FLT3 have been shown to include various members of the SRC family of kinases (SFKs). They are involved in regulating the activity of RAS/ERK pathways through the scaffolding protein GAB2 and the adaptor protein SHC.
  Evidence (PMID 14981546; Mus musculus): These data confirm previous findings that FLT3 receptors with ITD mutations efficiently trigger the activation of ERK, STAT5 and Akt in the absence of FL stimulation.
- IL5RA (Interleukin-5 receptor subunit alpha) up-regulates ERK1/2 (protein family) (indirect).
  Evidence (PMID 21106848; Homo sapiens): Human blood eosinophils exhibit a hyperactive phenotype in response to chemotactic factors after cell priming with IL-5 family cytokines. Earlier work has identified ERK1/2 as molecular markers for IL-5 priming
- IL6ST (Interleukin-6 receptor subunit beta) up-regulates ERK1/2 (protein family) (indirect).
  Evidence (PMID 16306329; Homo sapiens): Upon formation of the IL-6/IL-6Ralpha/gp130 hexameric signaling complex, two distinct signaling pathways are activated: 1) Janus kinase (JAK)/signal transducers and activator of transcription (STAT) and 2) the Src homology 2-containing tyrosine phosphatase (SHP-2)/extracellular signal-regulated kinase (ERK)/mitogen-activated protein kinase (MAPK) pathways
- KIT (Mast/stem cell growth factor receptor Kit) up-regulates the activity of ERK1/2 (protein family) (indirect).
  Evidence (PMID 15526160; Homo sapiens, mast cell): A number of studies have demonstrated the ability of SCF to activate the Ras-Erk pathway. The adapter protein Grb2 can directly associate with phosphorylated Y703 and Y936 in c-Kit
- MAP3K8 (Mitogen-activated protein kinase kinase kinase 8) up-regulates the activity of ERK1/2 (protein family) (indirect).
  Evidence (PMID 16484370; Mus musculus, B-lymphocyte, macrophage): Mitogen-activated protein 3 kinase Tpl2, levels of which are markedly reduced in nfkb1(-/-) cells, is required for extracellular signal-regulated kinase (ERK) activation in bone marrow-derived macrophages and B cells stimulated with diverse TLR ligands
- PDGFRA (Platelet-derived growth factor receptor alpha) up-regulates ERK1/2 (protein family) (indirect).
  Evidence (PMID 24743741; Homo sapiens): To further investigate the signaling pathway through which PDGFRαpromotes the proliferation of PDGFRα+ cells, we used inhibitors of PI3K-Akt and Ras-MAPK pathways, which are known to be downstream signaling pathways of PDGFRα. Thus, both PI3K-Akt and MEK2-MAPK pathways are necessary for PDGFRα-driven proliferation.
- PLD2 (Phospholipase D2) up-regulates ERK1/2 (protein family) (indirect).
  Evidence (PMID 18423386; Homo sapiens): Altogether, these data suggest that PLD acting upstream of the MAP kinases ERK1/2 may play a key role in the regulation of IL-2 production by stimulated Jurkat cells.
- PTPN11 (Tyrosine-protein phosphatase non-receptor type 11) up-regulates the activity of ERK1/2 (protein family) (indirect).
  Evidence (PMID 11085989; Homo sapiens): We show here that leptin can activate ERK signaling in thehypothalamus and that this stimulation is likely to occur viatwo pathways, both involving SHP-2.We have shown above that SHP-2 is a positive mediator of ERK activation by ObRb and that this requires both the phosphatase activity and tyrosine phosphorylation of SHP-2. Furthermore,Tyr-985 is required for maximal ERK phosphorylation.
- SHC1 (SHC-transforming protein 1) up-regulates the activity of ERK1/2 (protein family) (indirect).
  Evidence (PMID 17673906; Mus musculus, NIH-3T3 cell): We report that upon TGF__ stimulation, the activated TGF__ type I receptor (T_RI) recruits and directly phosphorylates ShcA proteins on tyrosine and serine. This dual phosphorylation results from an intrinsic T_RI tyrosine kinase activity that complements its well_defined serine_threonine kinase function. TGF___induced ShcA phosphorylation induces ShcA association with Grb2 and Sos, thereby initiating the well_characterised pathway linking receptor tyrosine kinases with Erk MAP kinases.
- TGFBR1 (TGF-beta receptor type-1) up-regulates ERK1/2 (protein family) (indirect).
  Evidence (PMID 26194464; Homo sapiens): TbRI phosphorylates not only the C-termini of R-Smads but also activates various protein kinases including mitogen-activated protein kinases (MAPKs): extracellular signal regulated kinase (ERK), c-Jun N-terminal kinase (JNK) and p38 MAPK (p38), which then phosphorylate the variable linker regions of R-Smad
- VAV1 (Proto-oncogene vav) up-regulates ERK1/2 (protein family) (indirect).
  Evidence (PMID 9013873; Homo sapiens): Vav may link gp130 activation to downstream mapk activation in hematopoietic cells.
- PTPRB (Receptor-type tyrosine-protein phosphatase beta) up-regulates ERK1/2 (protein family) by dephosphorylation.
  Evidence (PMID 12840032; Homo sapiens; inferred from 70% of family members): When cells are stimulated with various ligands such as growth factors, hormones, neurotransmitters, or tumor promoters, erk1/2 is activated through dualphosphorylation at the -ptepy-motif. Subsequently, p-erk1/2 translocates into the nucleus and phosphorylates elk-1, thereby acting as a transcription factor for cell proliferationthese data indicate that sa-p-erk1/2 might not only be regulated by mkp such as rvhr, but also by pp1 and ptp as well
- CCR1 (C-C chemokine receptor type 1) up-regulates the activity of ERK1/2 (protein family) by phosphorylation.
  Evidence (PMID 20219869; Mus musculus): The investigators showed that myoblasts constitutively express receptors for CCL2 (CCR2), CCL3 (CCR1 and CCR5), and CCL4 (CCR5), and that stimulation with either CCL2 or CCL4 was sufficient to promote myoblast proliferation. Furthermore, stimulation of myoblasts with CCL2, CCL3, or CCL4 was sufficient to induce phosphorylation and activation of ERK1/2.
- CCR2 (C-C chemokine receptor type 2) up-regulates the activity of ERK1/2 (protein family) by phosphorylation.
  Evidence (PMID 20219869; Mus musculus): The investigators showed that myoblasts constitutively express receptors for CCL2 (CCR2), CCL3 (CCR1 and CCR5), and CCL4 (CCR5), and that stimulation with either CCL2 or CCL4 was sufficient to promote myoblast proliferation. Furthermore, stimulation of myoblasts with CCL2, CCL3, or CCL4 was sufficient to induce phosphorylation and activation of ERK1/2.
- CCR5 (C-C chemokine receptor type 5) up-regulates the activity of ERK1/2 (protein family) by phosphorylation.
  Evidence (PMID 20219869; Mus musculus): The investigators showed that myoblasts constitutively express receptors for CCL2 (CCR2), CCL3 (CCR1 and CCR5), and CCL4 (CCR5), and that stimulation with either CCL2 or CCL4 was sufficient to promote myoblast proliferation. Furthermore, stimulation of myoblasts with CCL2, CCL3, or CCL4 was sufficient to induce phosphorylation and activation of ERK1/2.
- EML4-ALK (fusion protein) up-regulates the activity of ERK1/2 (protein family) by phosphorylation.
  Evidence (PMID 21415216; Mus musculus, NIH-3T3 cell): We also found that phosphorylation of both the mitogen-activated proteinkinase (MAPK) ERK and STAT3 was markedly increased inthe cells expressing either variant of EML4-ALK[.]. Oncogenic EML4-ALK tyrosine kinase activates ERKand STAT3 signaling pathways
- LCK (Tyrosine-protein kinase Lck) up-regulates ERK1/2 (protein family) by phosphorylation.
  Evidence (PMID 17998336; Homo sapiens, T-lymphocyte; inferred from 70% of family members): The sh3 domain of lck modulates t-cell receptor-dependent activation of extracellular signal-regulated kinase through activation of raf-1.
- MAP2K1 (Dual specificity mitogen-activated protein kinase kinase 1) up-regulates the activity of ERK1/2 (protein family) by phosphorylation.
  Evidence (PMID 12270934; Mus musculus, 3T3-L1 cell): MEK1 as indicated by extensive phosphorylation of ERK1 and ERK2 during the initial 2 h of adipogenesis.
  Evidence (PMID 11730323; Mus musculus): Raf proteins have been shown to phosphorylate and activate MAPKKs (MAP kinase kinases) called MEKs (MAPK or ERK kinases) which in turn phosphorylate and activate MAPKs (MAP kinases) called ERKs
- MAP2K2 (Dual specificity mitogen-activated protein kinase kinase 2) up-regulates the activity of ERK1/2 (protein family) by phosphorylation.
  Evidence (PMID 11730323; Mus musculus): Raf proteins have been shown to phosphorylate and activate MAPKKs (MAP kinase kinases) called MEKs (MAPK or ERK kinases) which in turn phosphorylate and activate MAPKs (MAP kinases) called ERKs
- MAP2K2 (Dual specificity mitogen-activated protein kinase kinase 2) up-regulates ERK1/2 (protein family) by phosphorylation.
  Evidence (PMID 11971971; Homo sapiens): Mapk1 is phosphorylated by map2k1/mek1 and map2k2/mek2 on thr-185 and tyr-187 in response to external stimuli like insulin or ngf. Both phosphorylations are required for activity.
- MEK1/2 (protein family: MAP2K2, MAP2K1) up-regulates the activity of ERK1/2 (protein family) by phosphorylation.
  Evidence (PMID 11730323; Mus musculus): Raf proteins have been shown to phosphorylate and activate MAPKKs (MAP kinase kinases) called MEKs (MAPK or ERK kinases) which in turn phosphorylate and activate MAPKs (MAP kinases) called ERKs
- MEK1/2 (protein family: MAP2K2, MAP2K1) up-regulates ERK1/2 (protein family) by phosphorylation.
  Evidence (PMID 11971971; Homo sapiens): Mapk1 is phosphorylated by map2k1/mek1 and map2k2/mek2 on thr-185 and tyr-187 in response to external stimuli like insulin or ngf. Both phosphorylations are required for activity.
- RET (Proto-oncogene tyrosine-protein kinase receptor Ret) up-regulates ERK1/2 (protein family) by phosphorylation.
  Evidence (PMID 16153436; Homo sapiens): We hypothesized that ret could directly phosphorylate fak and erk. erk 2 could be phosphorylated at y187 (y204 in erk1).
- TLR4 (Toll-like receptor 4) up-regulates the activity of ERK1/2 (protein family) by phosphorylation.
  Evidence (PMID 28137827; Homo sapiens): Binding of S100A9 to TLR4 stimulates the phosphorylation of JNK, ERK1/2, and p38 MAPK, which leads to the activation of c-Jun, CREB, and NF-κB. Activation of neutrophils by S100A9 also proceeds via p38 MAPK, JNK, and ERK1/2 phosphorylation.
- BZW2 (eIF5-mimic protein 1) increases the expression of ERK1/2 (protein family) by transcriptional regulation (indirect).
  Evidence (PMID 31643092; Homo sapiens): WB showed that BZW2 silence significantly decreased p‐ERK protein level in Colo205 cells, whereas BZW2 overexpression upregulated p‐ERK protein expression in HCT116 cells (Figure 3a,b)
- NEU1 (Sialidase-1) down-regulates the activity of ERK1/2 (protein family) (indirect).
  Evidence (PMID 19151752; Homo sapiens): One of the major molecular changes by NEU1 was decreased sialylation of integrin beta4, assessed by PNA- and MAL-II-lectin blotting of immunoprecipitates with anti-integrin beta4 antibody. The desialylation was accompanied by decreased phosphorylation of the integrin followed by attenuation of focal adhesion kinase and Erk1/2 pathway.
- NPC2 (NPC intracellular cholesterol transporter 2) down-regulates the activity of ERK1/2 (protein family) (indirect).
  Evidence (PMID 21084287; Homo sapiens): Here we show that NPC2 deficiency in human fibroblasts confers their activation. The activation phenomenon was not limited to fibroblasts as it was also observed in aortic smooth muscle cells upon silencing NPC2 gene by siRNA. The molecular mechanism responsible for activation of NPC2-null cells was shown to be a sustained phosphorylation of ERK 1/2 mitogen-activated protein kinase (MAPK), which fulfills both the sufficient and necessary fibroblast activation criteria. All of these findings highlight a novel mechanism where NPC2 by negatively regulating ERK 1/2 MAPK phosphorylation may efficiently suppress development of maladaptive tissue remodeling and inflammation.
- NR3C1 (Glucocorticoid receptor) down-regulates the activity of ERK1/2 (protein family) (indirect).
  Evidence (PMID 11742987; Mus musculus, NIH-3T3 cell; inferred from 70% of family members): Both induction of MKP-1 expression and inhibition of its degradation are necessary for glucocorticoid-mediated inhibition of Erk-1/2 activation.
- PDCD1 (Programmed cell death protein 1) down-regulates the activity of ERK1/2 (protein family) (indirect).
  Evidence (PMID 22740686; Homo sapiens, T-lymphocyte): MEK1/2 was phosphorylated and activated upon activation of T cells through TCR-CD3 and CD28, which resulted in phosphorylation of its downstream target ERK1/2, as determined by Western blotting analysis with an antibody specific for ERK1/2 phosphorylated at Thr202 and Tyr204, markers of activation. PD-1 substantially inhibited the activation of MEK1/2 and ERK1/2
- PEA15 (Astrocytic phosphoprotein PEA-15) down-regulates ERK1/2 (protein family) (indirect).
  Evidence (PMID 11702783; Homo sapiens; inferred from 70% of family members): Here, we report that pea-15, a protein variably expressed in multiple cell types, blocks erk-dependent transcription and proliferation by binding erks and preventing their localization in the nucleus._ Pea-15 can redirect the biological outcome of map kinase signaling by regulating the subcellular localization of erk map kinase.
- DUSP9 (Dual specificity protein phosphatase 9) down-regulates ERK1/2 (protein family) by binding.
  Evidence (PMID 21908610; Homo sapiens; inferred from 70% of family members): Here we demonstrate that inactivation of both erk1/2 and p38_ by dusp9/mkp-4 is mediated by a conserved arginine-rich kinase interaction motif located within the amino-terminal non-catalytic domain of the protein.
- PPP2R5C (Serine/threonine-protein phosphatase 2A 56 kDa regulatory subunit gamma isoform) down-regulates ERK1/2 (protein family) by binding.
  Evidence (PMID 16456541; Homo sapiens; inferred from 70% of family members): B56-containing pp2a dephosphorylate erk and their activity is controlled by the early gene iex-1 and erk
- RAP1GAP (Rap1 GTPase-activating protein 1) down-regulates the activity of ERK1/2 (protein family) by binding.
  Evidence (PMID 22173489; Homo sapiens, HUVEC cell): Overexpression of Rap1GAP significantly inhibited Rap1 activation, ERK and Akt phosphorylation of HUVECs compared with pcDNA transfection controls
- SCRIB (Protein scribble homolog) down-regulates the activity of ERK1/2 (protein family) by binding.
  Evidence (PMID 20622900; Homo sapiens, HEK-293 cell): These two KIM sites are found at N- and C-terminal locations on hScrib, and both are essential for directing the interaction between ERK and hScrib, but with the C-terminal site having the strongest affinity for ERK. One of the most likely consequences of this interaction is to inhibit ERK translocation to the nucleus.
- selumetinib (chemical) down-regulates the activity of ERK1/2 (protein family) by chemical inhibition.
  Evidence (PMID 25487801; Homo sapiens, HuH-7 cell): Inhibitors of MEK1/2 (trametinib) and/or ERK1/2 (selumetinib) had the strongest and most conserved inhibitory activities, suggesting that MEK1/2 and ERK1/2 may have unique capabilities as stand-alone or combinatorial therapies for MERS-CoV infections.
- DUSP1 (Dual specificity protein phosphatase 1) down-regulates ERK1/2 (protein family) by dephosphorylation.
  Evidence (PMID 10617468; Homo sapiens; inferred from 70% of family members): The mitogen-activated protein (map) kinase cascade is inactivated at the level of map kinase by members of the map kinase phosphatase (mkp) family, including mkp-1.
- DUSP3 (Dual specificity protein phosphatase 3) down-regulates the activity of ERK1/2 (protein family) by dephosphorylation.
  Evidence (PMID 10224087; Chlorocebus aethiops, COS cell; inferred from 70% of family members): Extracellular regulated kinases (ERK) 1 and ERK2 are authentic substrates for the dual-specificity protein-tyrosine phosphatase VHR. A novel role in down-regulating the ERK pathway. Catalysis by VHR requires the native structure of ERK and is specific for tyrosine 185 of ERK2
- DUSP4 (Dual specificity protein phosphatase 4) down-regulates the activity of ERK1/2 (protein family) by dephosphorylation.
  Evidence (PMID 7535768; Rattus norvegicus; inferred from 70% of family members): Dephosphorylation and Inactivation of ERKs ERK1 phosphorylated on either threonine (ERK1*Y204F) or tyrosine alone (ERK1*T202A) was utilized as a substrate for HVH2. Threonine 202 and tyrosine 204 in ERK1 (53) correspond to threonine 183 and tyrosine 185 in ERK2 which are the activation-phosphorylation sites by MEK(14, 15, 16). ERK1*, a kinase-deficient mutant, was phosphorylated on both threonine and tyrosine by MEK2 (Fig. 3B). ERK1*T202A, having threonine 202 substituted by an alanine, was phosphorylated only on tyrosine while ERK1*Y204F, having tyrosine 204 substituted by a phenylalanine, was phosphorylated only on threonine (Fig. 3B). GST-HVH2 dephosphorylated all three ERK1* mutants (Fig. 3A), suggesting that double phosphorylations of adjacent threonine and tyrosine were not a prerequisite for HVH2 recognition. However, HVH2 dephosphorylated ERK1* and ERK1*T202A more efficiently than ERK1*Y204F (Fig. 3A), indicating that HVH2 preferred phosphotyrosine over phosphothreonine. Interestingly, MEK also phosphorylated tyrosine residues more efficiently than threonine residues of ERK
- DUSP5 (Dual specificity protein phosphatase 5) down-regulates ERK1/2 (protein family) by dephosphorylation.
  Evidence (PMID 10224087; Homo sapiens; inferred from 70% of family members): Extracellular regulated kinases (erk) 1 and erk2 are authentic substrates for the dual-specificity protein-tyrosine phosphatase vhr. A novel role in down-regulating the erk pathway
- DUSP6 (Dual specificity protein phosphatase 6) down-regulates ERK1/2 (protein family) by dephosphorylation.
  Evidence (PMID 12840032; Homo sapiens; inferred from 70% of family members): P-erk1/2 proteins were efficiently dephosphorylated in vitro by protein phosphatases 1 and 2a (pp1/2a) and mapk phosphatase 3 (mkp3).
- PP1 (protein family: PPP1CC, PPP1CA, PPP1CB) down-regulates ERK1/2 (protein family) by dephosphorylation.
  Evidence (PMID 12840032; Homo sapiens; inferred from 70% of family members): P-erk1/2 proteins were efficiently dephosphorylated in vitro by protein phosphatases 1 and 2a (pp1/2a) and mapk phosphatase 3 (mkp3). the dual specificity phosphatases that specifically dephosphorylate and inactivate the p-erk1/2 are called mapk phosphatases
- PPP1CA (Serine/threonine-protein phosphatase PP1-alpha catalytic subunit) down-regulates ERK1/2 (protein family) by dephosphorylation.
  Evidence (PMID 12840032; Homo sapiens; inferred from 70% of family members): P-erk1/2 proteins were efficiently dephosphorylated in vitro by protein phosphatases 1 and 2a (pp1/2a) and mapk phosphatase 3 (mkp3). the dual specificity phosphatases that specifically dephosphorylate and inactivate the p-erk1/2 are called mapk phosphatases
- PPP2CA (Serine/threonine-protein phosphatase 2A catalytic subunit alpha isoform) down-regulates ERK1/2 (protein family) by dephosphorylation.
  Evidence (PMID 12840032; Homo sapiens; inferred from 70% of family members): P-erk1/2 proteins were efficiently dephosphorylated in vitro by protein phosphatases 1 and 2a (pp1/2a) and mapk phosphatase 3 (mkp3).
- PTPRJ (Receptor-type tyrosine-protein phosphatase eta) down-regulates ERK1/2 (protein family) by dephosphorylation.
  Evidence (PMID 12771128; Homo sapiens; inferred from 70% of family members): A dominant-negative mutant of high cell densityenhanced ptp 1 (dep-1)//cd148 as well as reduction of its expression by rna interference partially restore vegfr-2 phosphorylation and map kinase activation.
- GNA13 (Guanine nucleotide-binding protein subunit alpha-13) down-regulates the activity of ERK1/2 (protein family) by phosphorylation (indirect).
  Evidence (PMID 37392861; Homo sapiens, U-118MG cell): Western blots revealed that GNA13 knockdown and overexpression upregulated and inhibited the phosphorylation of ERKs, respectively. Moreover, GNA13 was the upstream of ERKs signaling to regulating ERKs phosphorylation level
- MAP3K1 (Mitogen-activated protein kinase kinase kinase 1) destabilizes ERK1/2 (protein family) by polyubiquitination.
  Evidence (PMID 12049732; Homo sapiens, HEK-293 cell): ERK1/2 MAP kinases are important regulators in cellular signaling, whose activity is normally reversibly regulated by threonine-tyrosine phosphorylation. In contrast, we have found that stress-induced ERK1/2 activity is downregulated by ubiquitin/proteasome-mediated degradation of ERK1/2. The PHD domain of MEKK1, a RING finger-like structure, exhibited E3 ubiquitin ligase activity toward ERK2 in vitro and in vivo. Therefore, MEKK1 functions not only as an upstream activator of the ERK and JNK through its kinase domain, but also as an E3 ligase through its PHD domain, providing a negative regulatory mechanism for decreasing ERK1/2 activity.